Disease: Thyrotoxic hypokalemic periodic paralysis
KEGG disease H00747
Category: Nervous system disease; Musculoskeletal disease

Thyrotoxic hypokalemic periodic paralysis (TPP) is characterized by thyrotoxicosis in combination with typical episodes of hypokalemic periodic paralysis (HypoPP). People of Asian descent are most often affected, but all ethnicities can present with TPP. Hypokalemia is typical during paralysis, but is not always detected; administration of potassium during the attacks should be offered cautiously, preferably orally, to prevent rebound hyperkalemia. Mutations have been identified in TPP patients in an inwardly rectifying potassium channel, , that is expressed in muscle and transcriptionally regulated by thyroid hormone. Mutations in Kir2.6, which occur in up to 33% of patients, reinforces the hypothesis of genetic heterogeneity in patients with TPP.

Genes
(TTPP1) CACNA1S (calcium voltage-gated channel subunit alpha1 S)
(TTPP2) KCNJ18 (potassium inwardly rectifying channel subfamily J member 18)

Classification
Human diseases in ICD-11 classification > 08 Diseases of the nervous system > Diseases of neuromuscular junction or muscle > Primary disorders of muscles > 8C74  Periodic paralyses or disorders of muscle membrane excitability

Cross-references
ICD-11: 8C74.1Y
OMIM: 188580 613239

References
Raja Rayan DL and Hanna MG. Skeletal muscle channelopathies: nondystrophic myotonias and periodic paralysis. Curr Opin Neurol 23:466-76 (2010) doi:10.1097/WCO.0b013e32833cc97e
Maciel RM et al. Novel etiopathophysiological aspects of thyrotoxic periodic paralysis. Nat Rev Endocrinol 7:657-67 (2011) doi:10.1038/nrendo.2011.58
Kung AW et al. Association of novel single nucleotide polymorphisms in the calcium channel alpha 1 subunit gene (Ca(v)1.1) and thyrotoxic periodic paralysis. J Clin Endocrinol Metab 89:1340-5 (2004) PMID:15001631 [TTPP1]
Ryan DP et al. Mutations in potassium channel Kir2.6 cause susceptibility to thyrotoxic hypokalemic periodic paralysis. Cell 140:88-98 (2010) PMID:20074522 [TTPP2]
